Automatic matches of the figure's words to Homo sapiens gene names (unchecked): IDH1, IDH2, VEGFA, VEGFB, VEGFC, VEGFD, PGF, DDR1, DDR2, PRICKLE4, PARP1, COL11A2, PARP2, PARP3, PARP4, PARP6, PARP8, PARP9, PARP10, PARP11, PARP12, PARP14, PARP15, PARP16, TNKS, TNKS2, TIPARP

Caption: Proposed mechanistic model linking IDH mutations, PARP inhibition, Prickle4, and angiogenesis in glioma. IDH mutations increase 2‐HG production, leading to DDR pathway impairment and thereby sensitizing glioma cells to PARP inhibition. Treatment with veliparib exacerbates DDR stress but also induces upregulation of Prickle4. Elevated Prickle4 promotes VEGF expression, which stimulates endothelial cells via VEGF‐VEGFR signaling, resulting in enhanced angiogenesis and therapy PARPi resistance. Pharmacological blockade of VEGF‐VEGFR signaling with lenvatinib mitigates this pro‐angiogenic response, restoring the efficacy of PARPi treatment. Together, the model highlights Prickle4 as a key mediator of PARPi‐induced angiogenesis and suggests that combined targeting of PARP activity and angiogenic signaling could improve therapeutic outcomes in glioma
Paper: Prickle4 Drives Microenvironmental Remodeling and Resistance to Parp Inhibition in IDH‐Mutant Glioma. Ju Yang, et al. Adv Sci (Weinh). 2026 Jan;13(3). PMC12806547, F6
Pathway figure: Proposed mechanistic model linking IDH mutations, PARP inhibition, Prickle4, and angiogenesis in glioma
